Candidate Homo sapiens genes, from OCR of the figure and alias matching: IFNB1, AHR, C1QB, C1R, C1QA, C1QC, C1S

Caption: A normal gas exchange between the alveoli and pulmonary capillary blood is achieved through a passive diffusion of O2 and CO2. During SARS-CoV-2 infection, increased IFN-β and IFN-γ activate the AhR pathway, leading to the expression of mucins in alveolar epithelial cells. Mucins then stick to the blood–gas barrier and increase the thickness. Thickened barrier hinders O2 crossing but not CO2 at the beginning, leading to a clinical symptom of silent hypoxia. Companying the disease progression, more mucin production in combination with inflammation-induced exudate further increases barrier thickness, impeding the exchange of both O2 and CO2, leading to a critical illness. “–”, normal level.
Paper: Mucus production stimulated by IFN-AhR signaling triggers hypoxia of COVID-19. Yuying Liu, et al. Cell Res. 2020 Nov 6 :1-10. PMC7646495, Fig. 7
Pathway figure: Mucus production stimulated by IFN-AhR signaling triggers hypoxia of COVID-19
